Pathway figure: Intestinal stem cell compartment and molecular cascades related to AhR signaling
Paper: Regulation of Intestinal Stem Cell Stemness by the Aryl Hydrocarbon Receptor and Its Ligands. Paul J. Wisniewski, et al. Front Immunol. 2021;12:638725. PMC7988095, F1
Text mining of the figure suggests these Homo sapiens genes: LGR5, EGF, LGR4, GRB2, CAT, APC, MTOR, HES1, EGFR

Caption: Overview of the intestinal stem cell compartment and molecular cascades related to AhR signaling. (A) Active and quiescent stem cells reside at the crypt base in both the small and large intestine. Local morphogenetic factors produced from small intestinal Paneth and subepithelial mesenchymal cells regulate ISC activity. As stimulated ISCs migrate upward into the transit amplifying compartment, they then become committed differentiated cells. A brush border resides at the apical surface of epithelial cells in the small intestine which maximizes the absorptive surface area. In contrast, both Paneth cells and a brush border are absent in the colon. While the absence of Paneth cells in the colon results in decreased antimicrobial proteins, the colon employs other mechanisms to maintain intestinal homeostasis. LGR5 leucine-rich-repeat containing G-protein coupled receptor 5, CBC crypt base columnar. (B) Numerous molecular pathways orchestrate epithelial cell fate in concordance with local morphogenetic factors within the ISC. Key proteins in each signaling pathway (blue) interact with transcription factors (brown) to regulate gene transcription. Upstream of this, additional kinases (orange) modulate these pathways. Both Wnt/β-catenin and Notch signaling play a pivotal role in regulating the differentiation of either secretory or absorptive epithelial cell types. Together with EGF/MAPK and JAK/STAT signaling as well as others, these pathways work in tandem to regulate ISC stemness. Akt protein kinase B, APC adenomatous polyposis coli, Bcat beta catenin, CK casein kinase, CSL CBF1/SU/LAG1, Cyto cytokine, DKK Dickkopf, DSL Delta/Serrate/LAG2 transmembrane ligands, DVL Disheveled, EGF epidermal growth factor, EGFR epidermal growth factor receptor, γ gamma secretase, GAP GTPase-activated protein, GRB2 growth factor receptor-bound protein 2, GSK glycogen synthase kinase, HES1 hairy and enhancer of split 1, JAK/STAT janus kinase/signal transducer and activator of transcription, MAML Mastermind-like, MATH1 Protein atonal homolog 1, mTOR mammalian target of rapamycin, NICD Notch intracellular domain, PI3k phosphoinositide 3-kinase, PKCalpha protein kinase c alpha, RNF43 ring finger 43, Rspo respondins, RTK receptor tyrosine kinase, SHP2 Src homology 2 phosphatase 2, SOCS suppressors of cytokine signaling, SOS son of sevenless, TCF/LEF T-cell factor/lymphoid enhancer-binding factor, Ub ubiquination, ZNRF3 zinc and ring finger 3.
